PDE4B
Type: protein
Organism: Homo sapiens
Identifier: Q07343-2
Protein name: 3',5'-cyclic-AMP phosphodiesterase 4B

Curated causal relations that act on it:
MAPK1 (Mitogen-activated protein kinase 1) up-regulates the activity of PDE4B by phosphorylation at Ser487 (YQSMIPQsPSPPLDE).
  Evidence (PMID 11030732; in vitro): The short-form PDE4B2 isoenzyme was activated by Erk2 phosphorylation. These functional changes in PDE activity were mimicked by mutation of the target serine for Erk2 phosphorylation to the negatively charged amino acid, aspartic acid.